hsa-miR-520d-5p
Homo sapiens, DIANA-TarBase

Experimentally supported targets (61):
- ACTR2 (actin related protein 2)
- ARL6IP1 (ARL6 interacting reticulophagy regulator 1)
- ARMCX1 (armadillo repeat containing X-linked 1)
- ARPP19 (cAMP regulated phosphoprotein 19)
- ATL3 (atlastin GTPase 3)
- BNC1 (basonuclin zinc finger protein 1)
- CCNT2 (cyclin T2)
- CD109 (CD109 molecule)
- COL3A1 (collagen type III alpha 1 chain)
- COL5A1 (collagen type V alpha 1 chain)
- CXCL1 (C-X-C motif chemokine ligand 1)
- DRAM1 (DNA damage regulated autophagy modulator 1)
- DSTN (destrin, actin depolymerizing factor)
- EGR1 (early growth response 1)
- ELK3 (ETS transcription factor ELK3)
- ETNK1 (ethanolamine kinase 1)
- FUS (FUS DNA/RNA binding protein)
- FXR1 (FMR1 autosomal homolog 1)
- FYTTD1 (forty-two-three domain containing 1)
- GCNT1 (glucosaminyl (N-acetyl) transferase 1)
- GORASP2 (golgi reassembly stacking protein 2)
- GSPT2 (G1 to S phase transition 2)
- HEG1 (heart development protein with EGF like domains 1)
- HERC4 (HECT and RLD domain containing E3 ubiquitin protein ligase 4)
- HMGA2 (high mobility group AT-hook 2)
- IARS1 (isoleucyl-tRNA synthetase 1)
- IREB2 (iron responsive element binding protein 2)
- ITGB1 (integrin subunit beta 1)
- LMO4 (LIM domain only 4)
- MAGEF1 (MAGE family member F1)
- MAPK1 (mitogen-activated protein kinase 1)
- MAPKAPK5 (MAPK activated protein kinase 5)
- MKNK2 (MAPK interacting serine/threonine kinase 2)
- MOB1A (MOB kinase activator 1A)
- MYO1B (myosin IB)
- NAA30 (N-alpha-acetyltransferase 30, NatC catalytic subunit)
- NCOA3 (nuclear receptor coactivator 3)
- NUCLEOLIN (nucleolin multifunctional protein)
- P4HA2 (prolyl 4-hydroxylase subunit alpha 2)
- PALM2AKAP2 (PALM2 and AKAP2 fusion)
- PLPP3 (phospholipid phosphatase 3)
- PLS3 (plastin 3)
- RAN (RAN, member RAS oncogene family)
- RGMB (repulsive guidance molecule BMP co-receptor b)
- RRBP1 (ribosome binding protein 1)
- SERPINE2 (serpin family E member 2)
- SFSWAP (splicing factor SWAP)
- SIRT1 (sirtuin 1)
- SLC2A3 (solute carrier family 2 member 3)
- SLC4A7 (solute carrier family 4 member 7)
- SLIT2 (slit guidance ligand 2)
- SPATS2L (spermatogenesis associated serine rich 2 like)
- SQSTM1 (sequestosome 1)
- SRGAP1 (SLIT-ROBO Rho GTPase activating protein 1)
- TERF2IP (TERF2 interacting protein)
- TMEM158 (transmembrane protein 158)
- TPM1 (tropomyosin 1)
- TUBA1B (tubulin alpha 1b)
- TXNIP (thioredoxin interacting protein)
- WNK1 (WNK lysine deficient protein kinase 1)
- ZBTB38 (zinc finger and BTB domain containing 38)
